Organism: Homo sapiens

Ligands in cell-cell communication lists:
[this receptor] (Interferon lambda-3): listed by CellPhoneDB (via LIANA), LIANA consensus, OmniPath ligrecextra

Receptor: IFNL3+IFNLR1+IL10RB